MT4 (Homo sapiens): relations recorded in Comparative Toxicogenomics Database
This database curates links between chemicals and genes. Its gene-to-gene pairs are inferred by rule, often only because both genes are linked to the same chemical, so the cited papers may not show a direct effect.

MT4 changes the state of APP [PMID 12182891, 19515364, 25673500]; CASP3 [PMID 19515364, 29115570]; CASP9 [PMID 19515364, 29115570]; FAS [PMID 16039944, 19515364]; HMOX1 [PMID 17244614, 19515364]; HSF1 [PMID 17244614, 19515364]; HSPA1A [PMID 17244614, 19515364]; IL1B [PMID 19515364, 20600710]; MME [PMID 19515364, 25673500]; NAT1 [PMID 19515364, 20591428]; PARK7 [PMID 19515364, 23792957]; PARP1 [PMID 19515364, 29115570]; PTK2 [PMID 16823075, 19515364]; S100B [PMID 19515364, 30076900]; SELENOP [PMID 16451871, 19515364]; SLC22A4 [PMID 19515364, 25490951]; TF [PMID 10798623, 19515364]; TNF [PMID 19515364, 20600710]; TXN [PMID 18321861, 19515364].
MT4 controls production of Mercury [PMID 19515364].
MT4 is affected by Zinc deficiency [PMID 18356318]; aflatoxin B1 [PMID 27153756]; cyclosporin A [PMID 25562108, 27989131]; pinosylvin [PMID 23333577]; silicon dioxide [PMID 25895662]; silver(1+) nitrate [PMID 22831968]; ziram [PMID 32870474].